Relations of Homo sapiens testosterone sulfate in Recon X, through Pathway Commons
Pathway Commons derived these pairs by rule from the database's reactions. Any PMIDs belong to those reactions, and may not test the pair.

testosterone sulfate is produced from 3'-phosphonato-5'-adenylyl sulfate(4-) [PMID 1588921, 16399349]; testosterone [PMID 1588921, 16399349].